(Cho)2 (FucNAc4N)1 (GalNAc)2 (Glc)1 (Rib-ol)1 (P)3 (PP-Und)1
KEGG glycan G13201

[Properties]
* Composition: (Cho)2 (FucNAc4N)1 (GalNAc)2 (Glc)1 (Rib-ol)1 (P)3 (PP-Und)1

[Pathways]
* Teichoic acid biosynthesis (map00552)

[References]
* Denapaite D et al. Biosynthesis of teichoic acids in Streptococcus pneumoniae and closely related species: lessons from genomes. Microb Drug Resist 18:344-58 (2012) PMID:22432701
* Seo HS et al. A new model of pneumococcal lipoteichoic acid structure resolves biochemical, biosynthetic, and serologic inconsistencies of the current model. J Bacteriol 190:2379-87 (2008) PMID:18245291
* Hess N et al. Lipoteichoic acid deficiency permits normal growth but impairs virulence of Streptococcus pneumoniae. Nat Commun 8:2093 (2017) PMID:29233962
